Bile Acids and Salts
Gobiocypris rarus, Comparative Toxicogenomics Database, MeSH D001647

Interactions in context:
- Bile Acids and Salts inhibits the reaction [bisphenol A results in decreased expression of APOC1 mRNA] (PMID 36860429)
- Bile Acids and Salts inhibits the reaction [bisphenol A results in decreased expression of APOC2 mRNA] (PMID 36860429)
- Bile Acids and Salts inhibits the reaction [bisphenol A results in decreased expression of APOE mRNA] (PMID 36860429)
- Bile Acids and Salts inhibits the reaction [bisphenol A results in decreased activity of CAT protein] (PMID 36860429)
- Bile Acids and Salts inhibits the reaction [bisphenol A results in increased activity of FASN protein] (PMID 36860429)
- [Bile Acids and Salts co-treated with bisphenol A] results in decreased expression of GPD1A mRNA (PMID 36860429)
- [Bile Acids and Salts co-treated with bisphenol A] results in decreased expression of PGK1 mRNA (PMID 36860429)
- [Bile Acids and Salts co-treated with bisphenol A] results in decreased expression of TPI1 mRNA (PMID 36860429)

Effects on cell and tissue processes:
- Bile Acids and Salts inhibits the reaction [bisphenol A results in increased acetyl-CoA carboxylase activity], in Liver (PMID 36860429)
- Bile Acids and Salts inhibits the reaction [bisphenol A results in increased carnitine O-palmitoyltransferase activity], in Liver (PMID 36860429)
- Bile Acids and Salts inhibits the reaction [bisphenol A results in decreased glutathione peroxidase activity], in Liver (PMID 36860429)
- Bile Acids and Salts inhibits the reaction [bisphenol A results in increased glycerol-3-phosphate O-acyltransferase activity], in Liver (PMID 36860429)
- Bile Acids and Salts inhibits the reaction [bisphenol A results in increased lipid droplet formation], in Liver (PMID 36860429)
- Bile Acids and Salts inhibits the reaction [bisphenol A results in decreased superoxide dismutase activity], in Liver (PMID 36860429)
- Bile Acids and Salts inhibits the reaction [[bisphenol A affects triglyceride metabolic process] which results in increased abundance of Triglycerides], in Liver (PMID 36860429)
